L-histidine biosynthesis in Chloroflexus aurantiacus (strain ATCC 29364 / DSM 637 / Y-400-fl)

Class: Amino-acid biosynthesis

Sub-pathway: L-histidine from 5-phospho-alpha-D-ribose 1-diphosphate
Step 4 of 9: 1-(5-phosphoribosyl)-5-[(5-phosphoribosylamino)methylideneamino] imidazole-4-carboxamide isomerase, gene hisA (Chy400_0371), UniProt B9LI75, EC 5.3.1.16
  1-(5-phospho-beta-D-ribosyl)-5-[(5-phospho-beta-D-ribosylamino)methylideneamino]imidazole-4-carboxamide = 5-[(5-phospho-1-deoxy-D-ribulos-1-ylimino)methylamino]-1-(5-phospho-beta-D-ribosyl)imidazole-4-carboxamide [RHEA:15469]
  Location: Cytoplasm
  Evidence for the pathway: by sequence model
Step 5 of 9: Imidazole glycerol phosphate synthase subunit HisF, gene hisF (Chy400_1978), UniProt B9LFN2, EC 4.3.2.10
  5-[(5-phospho-1-deoxy-D-ribulos-1-ylimino)methylamino]-1-(5-phospho-beta-D-ribosyl)imidazole-4-carboxamide + L-glutamine = D-erythro-1-(imidazol-4-yl)glycerol 3-phosphate + 5-amino-1-(5-phospho-beta-D-ribosyl)imidazole-4-carboxamide + L-glutamate + H(+) [RHEA:24793]
  Location: Cytoplasm
  Function: IGPS catalyzes the conversion of PRFAR and glutamine to IGP, AICAR and glutamate. The HisF subunit catalyzes the cyclization activity that produces IGP and AICAR from PRFAR using the ammonia provided by the HisH subunit.
  Evidence for the pathway: by sequence model
Step 5 of 9: Imidazole glycerol phosphate synthase subunit HisH, gene hisH (Chy400_0370), UniProt B9LI74, EC 4.3.2.10, 3.5.1.2
  5-[(5-phospho-1-deoxy-D-ribulos-1-ylimino)methylamino]-1-(5-phospho-beta-D-ribosyl)imidazole-4-carboxamide + L-glutamine = D-erythro-1-(imidazol-4-yl)glycerol 3-phosphate + 5-amino-1-(5-phospho-beta-D-ribosyl)imidazole-4-carboxamide + L-glutamate + H(+) [RHEA:24793]
  L-glutamine + H2O = L-glutamate + NH4(+) [RHEA:15889]
  Location: Cytoplasm
  Function: IGPS catalyzes the conversion of PRFAR and glutamine to IGP, AICAR and glutamate. The HisH subunit catalyzes the hydrolysis of glutamine to glutamate and ammonia as part of the synthesis of IGP and AICAR. The resulting ammonia molecule is channeled to the active site of HisF.
  Evidence for the pathway: by sequence model
